# NADPH oxidases
Organism: Homo sapiens
Source: scConnect, family

Members (7):
1. CYBB, DUOX1, DUOX2, NOX1, NOX3, NOX4, NOX5